Pathway figure: Benzylisoquinoline alkaloid biosynthetic pathway reconstructed in microbes
Paper: Microbial production of plant benzylisoquinoline alkaloids. Hiromichi Minami, et al. Proc Natl Acad Sci U S A. 2008 May 27;105(21):7393-7398. PMC2396723, F1

Caption: Benzylisoquinoline alkaloid biosynthetic pathway reconstructed in microbes. MAO, MAO from Micrococcus luteus (GenBank accession no. AB010716); NCS, NCS from Coptis japonica (GenBank accession no. AB267399); 6OMT, 6OMT from Coptis japonica (GenBank accession no. D29811); CNMT, CNMT from Coptis japonica (GenBank accession no. AB061863); 4′OMT, 4′OMT from Coptis japonica (GenBank accession no. D29812); CYP80G2, CYP80G2 from Coptis japonica (GenBank accession no. AB288053); BBE, BBE from Coptis japonica.
